Vascular Endothelial Growth Factor Receptor 2: Molecular Mechanism and Therapeutic Potential in Preeclampsia Comorbidity with Human Immunodeficiency Virus and Severe Acute Respiratory Syndrome Coronavirus 2 Infections
Vascular Endothelial Growth Factor Receptor 2: Molecular Mechanism and Therapeutic Potential in Preeclampsia Comorbidity with Human Immunodeficiency Virus and Severe Acute Respiratory Syndrome Coronavirus 2 Infections. Tashlen Abel, et al. Int J Mol Sci. 2022 Nov;23(22):13752. PMC9691176, F1

Schematic representation of the VEGF family and the signaling pathway of VEGFR-2. Abbreviations: vascular endothelial growth factor receptor-1 (VEGFR-1), vascular endothelial growth factor receptor-2 (VEGFR-2), vascular endothelial growth factor receptor-3 (VEGFR-3), vascular endothelial growth factor-A (VEGF-A), vascular endothelial growth factor-B (VEGF-B), vascular endothelial growth factor-C (VEGF-C), vascular endothelial growth factor-D (VEGF-D), placental growth factor (PlGF), neuropilin-1 (NRP-1), endothelial cell (EC), Mitogen-activated protein kinase (MAPK), phospholipase-Cγ (PLCγ), Src (proto-oncogene tyrosine-protein kinase sarcoma), protein kinase C (PKC), Rat sarcoma virus (RAS), Rapidly Accelerated Fibrosarcoma (RAF), Extracellular-signal-regulated kinase (ERK), Phosphoinositide-3 kinase (PI3K), Ribosomal protein S6 kinase (S6K), protein kinase B (Akt), endothelial nitric oxide synthase (eNOS), nitric oxide (NO).

Possible Homo sapiens genes, matched automatically to the figure's text: VEGFA, VEGFB, PIGF, CDC42, VEGFC
